MNXR114072: reaction in the MetaNetX namespace

Reaction: Carbapenem biosynthesis intermediate 3 = Northienamycin
Not balanced or not checked.

The same reaction in each source database:
- KEGG R10756: C20822 <=> Northienamycin
- ModelSEED rxn40486: C20822 = Northienamycin
